Organism: Pseudoalteromonas translucida (strain TAC 125)

Sub-pathway: N-acetyl-alpha-D-glucosamine 1-phosphate from alpha-D-glucosamine 6-phosphate (route II)
Step 2 of 2: Bifunctional protein GlmU, gene glmU (PSHAa3006), UniProt Q3IK30, EC 2.7.7.23, 2.3.1.157
  alpha-D-glucosamine 1-phosphate + acetyl-CoA = N-acetyl-alpha-D-glucosamine 1-phosphate + CoA + H(+) [RHEA:13725]
  N-acetyl-alpha-D-glucosamine 1-phosphate + UTP + H(+) = UDP-N-acetyl-alpha-D-glucosamine + diphosphate [RHEA:13509]
  Cofactors: Mg(2+)
  Location: Cytoplasm
  Evidence for the pathway: by sequence model

Sub-pathway: UDP-N-acetyl-alpha-D-glucosamine from N-acetyl-alpha-D-glucosamine 1-phosphate
Step 1 of 1: Bifunctional protein GlmU, gene glmU (PSHAa3006), UniProt Q3IK30, EC 2.7.7.23, 2.3.1.157
  alpha-D-glucosamine 1-phosphate + acetyl-CoA = N-acetyl-alpha-D-glucosamine 1-phosphate + CoA + H(+) [RHEA:13725]
  N-acetyl-alpha-D-glucosamine 1-phosphate + UTP + H(+) = UDP-N-acetyl-alpha-D-glucosamine + diphosphate [RHEA:13509]
  Cofactors: Mg(2+)
  Location: Cytoplasm
  Function: Catalyzes the last two sequential reactions in the de novo biosynthetic pathway for UDP-N-acetylglucosamine (UDP-GlcNAc). The C-terminal domain catalyzes the transfer of acetyl group from acetyl coenzyme A to glucosamine-1-phosphate (GlcN-1-P) to produce N-acetylglucosamine-1-phosphate (GlcNAc-1-P), which is converted into UDP-GlcNAc by the transfer of uridine 5-monophosphate (from uridine 5-triphosphate), a reaction catalyzed by the N-terminal domain.
  Evidence for the pathway: by sequence model

Pathway: UDP-N-acetyl-alpha-D-glucosamine biosynthesis (nucleotide-sugar biosynthesis) in Pseudoalteromonas translucida (strain TAC 125).
